Automatic matches of the figure's words to Homo sapiens gene names (unchecked): STAT3, NLRP3, IL1B, AIM2
Automatic matches of the figure's words to Mus musculus gene names (unchecked): Stat3, Nlrp3, Aim2

Caption: A schematic diagram depicting the proposed signaling mechanism via which Rg1 can exert its neuroprotection effect on lipopolysaccharide (LPS)-induced microglia pyroptosis. Following LPS stimulation, phosphorylated STAT3 (Tyr705) translocates into the nucleus and binds to the promoters of related genes such as AIM2 inflammasome. AIM2 transcription is initiated and forms inflammasome complexes with ASC and pro-caspase-1. Activated caspase-1 mediates the maturation of IL-1β, and the cleaved N-terminal of GSDMD triggers pyroptosis. However, phosphorylation of STAT3 enhanced the expression of NLRP3. NLRP3, ASC and pro-caspase-1 are assembled into inflammasome complexes and mediate microglia pyroptosis. Rg1 disrupts the pathway and protects against LPS-induced microglia pyroptosis and inflammatory response through inhibition of STAT3 signaling.
Paper: Ginsenoside Rg1 Inhibits Microglia Pyroptosis Induced by Lipopolysaccharide Through Regulating STAT3 Signaling. Yueyi Yao, et al. J Inflamm Res. 2021;14:6619-6632. PMC8665869, F5
Pathway figure: Ginsenoside Rg1 Inhibits Microglia Pyroptosis Induced by Lipopolysaccharide Through Regulating STAT3 Signaling
